A biochemical reaction

Equation
Octadecanal + Oxygen + 2 NADPH + 2 H+ <=> Heptadecane + Formate + H2O + 2 NADP+

Compounds
  H2O (C00001, H2O)
  NADPH (C00005, C21H30N7O17P3)
  NADP+ (C00006, C21H29N7O17P3)
  Oxygen (C00007, O2)
  Formate (C00058, CH2O2)
  H+ (C00080, H)
  Heptadecane (C01816, C17H36)
  Octadecanal (C01838, C18H36O)

Substrate-product pairs
  NADPH / NADP+ (RC00001)
  Heptadecane / Octadecanal (RC00987)
  Formate / Octadecanal (RC02543)

Name of this reaction: octadecanal alkane-lyase
KEGG reaction R03728

Enzymes
  aldehyde oxygenase (deformylating) (EC 4.1.99.5)

Cross-references
  RHEA: 30418
